Pathway figure: Subnetwork of PVT1 and HOTAIR
Paper: Construction of competitive endogenous RNA network reveals regulatory role of long non-coding RNAs in intracranial aneurysm. Yuan-Bo Pan, et al. BMC Neurosci. 2021;22:15. PMC7945298, F8
Candidate Homo sapiens genes, from OCR of the figure and alias matching: GDF11, PLAU, MPDU1, ZMAT3, TFAP2C, NUFIP2, CCND1, CAPN15, F3, TNFRSF21, ANKH, TRIM29, DNMT1, STK17B, PTGFRN, RB1, PLXNA1, HOTAIR, PTP4A1, SKIL, CTSA, FRMD6, HIF1A, CEP55, E2F1, SLC22A23, CDKN1A, JARID2, PVT1, RRM2, ANKRD52, HMGB3, KIAA0513, SOX4, CHAF1A, SERPINE1, CERCAM, LIMK1, MIDN, FJX1, NRIP3, MMP2, DUSP2, PAPPA, TBC1D2, KPNA2, VEGFA, GNS, ABCA1, RAP2C
Candidate Mus musculus genes, from OCR of the figure and alias matching: Gdf11, Plau, Mpdu1, Zmat3, Tfap2c, Nufip2, Ccnd1, Capn15, F3, Tnfrsf21, Trim29, Dnmt1, Stk17b, Ptgfrn, Rb1, Plxna1, Hotair, Ptp4a1, Skil, Ctsa, Frmd6, Hif1a, Cep55, E2f1, Slc22a23, Cdkn1a, Jarid2, Pvt1, Rrm2, Ankrd52, Hmgb3, Sox4, Chaf1a, Serpine1, Cercam, Limk1, Midn, Fjx1, Nrip3, Mmp2, te, Dusp2, Pappa, Tbc1d2, Kpna2, Vegfa, Gns, Abca1, Rap2c, T2

Caption: a Subnetwork of PVT1 and HOTAIR. The mRNA circles with dark outline are involved in PI3K-Akt signaling pathway. b Predicted interaction of hsa-miR-17 and CCND1 (by miRanda). c Predicted interaction of hsa-miR-17 and HIF1A (by miRanda). d Predicted interaction of hsa-miR-17 and E2F1 (by miRanda). e Predicted interaction of hsa-miR-17 and CDKN1A (by miRanda). f Predicted interaction of hsa-miR-193b and CCND1 (by miRanda). g Predicted interaction of hsa-miR-383 and VEGFA (by miRanda). h Predicted interaction of hsa-miR-143 and COL1A1 (by miRanda). i Predicted interaction of hsa-miR-143 and COL5A2 (by miRanda). j Predicted interaction of hsa-miR-17 and HOTAIR (by miRanda). k Predicted interaction of hsa-miR-193b, hsa-miR-143 and HOTAIR (by miRanda). l Predicted interaction of hsa-miR-761 and HOTAIR (by miRanda). m Predicted interaction of hsa-miR-152 and HOTAIR (by miRanda)
